MNXR116818: RXN-11268.c

Reaction: S-adenosyl-L-homocysteine + bromomethane = S-adenosyl-L-methionine + bromide
Mass and charge balanced.
Compounds:
- S-adenosyl-L-homocysteine (MNXM1102167; chebi:57856), C14H20N6O5S, charge 0, SMILES NC1=NC=NC2=C1N=CN2[C@@H]1O[C@H](CSCC[C@H]([NH3+])C(=O)[O-])[C@@H](O)[C@H]1O
- bromomethane (MNXM6196; chebi:39275), CH3Br, charge 0, SMILES [H]C([H])([H])Br
- S-adenosyl-L-methionine (MNXM1363767; chebi:59789), C15H23N6O5S, charge 1, SMILES C[S+](CC[C@H]([NH3+])C(=O)[O-])C[C@H]1O[C@@H](N2C=NC3=C2N=CN=C3N)[C@H](O)[C@@H]1O
- bromide (MNXM740736; chebi:15858), Br, charge -1, SMILES [Br-]
EC numbers: 2.1.1.165 (methyl halide transferase)

The same reaction in each source database:
- MetaCyc RXN-11268: S-adenosyl-L-methionine + bromide => S-adenosyl-L-homocysteine + methyl bromide
- Rhea 27365: bromide + S-adenosyl-L-methionine = bromomethane + S-adenosyl-L-homocysteine
- ModelSEED rxn21592 (RXN-11268.c): S-Adenosyl-L-methionine + HBr = S-Adenosyl-homocysteine + Methyl bromide
